Curated chemical-gene interactions, Comparative Toxicogenomics Database (part 70 of 110)
Organism: Homo sapiens

- [NOG protein co-treated with mercuric bromide co-treated with the compound co-treated with 4-(5-benzo(1,3)dioxol-5-yl-4-pyridin-2-yl-1H-imidazol-2-yl)benzamide] results in decreased expression of TRMT1L mRNA (PMID 27188386)
- [NOG protein co-treated with mercuric bromide co-treated with the compound co-treated with 4-(5-benzo(1,3)dioxol-5-yl-4-pyridin-2-yl-1H-imidazol-2-yl)benzamide] results in decreased expression of TRPC4 mRNA (PMID 27188386)
- [NOG protein co-treated with mercuric bromide co-treated with the compound co-treated with 4-(5-benzo(1,3)dioxol-5-yl-4-pyridin-2-yl-1H-imidazol-2-yl)benzamide] results in decreased expression of TSC2 mRNA (PMID 27188386)
- [NOG protein co-treated with mercuric bromide co-treated with the compound co-treated with 4-(5-benzo(1,3)dioxol-5-yl-4-pyridin-2-yl-1H-imidazol-2-yl)benzamide] results in decreased expression of TSFM mRNA (PMID 27188386)
- [NOG protein co-treated with mercuric bromide co-treated with the compound co-treated with 4-(5-benzo(1,3)dioxol-5-yl-4-pyridin-2-yl-1H-imidazol-2-yl)benzamide] results in decreased expression of TSPOAP1-AS1 mRNA (PMID 27188386)
- [NOG protein co-treated with mercuric bromide co-treated with the compound co-treated with 4-(5-benzo(1,3)dioxol-5-yl-4-pyridin-2-yl-1H-imidazol-2-yl)benzamide] results in decreased expression of TTLL6 mRNA (PMID 27188386)
- [NOG protein co-treated with mercuric bromide co-treated with the compound co-treated with 4-(5-benzo(1,3)dioxol-5-yl-4-pyridin-2-yl-1H-imidazol-2-yl)benzamide] results in decreased expression of TWIST2 mRNA (PMID 27188386)
- [NOG protein co-treated with mercuric bromide co-treated with the compound co-treated with 4-(5-benzo(1,3)dioxol-5-yl-4-pyridin-2-yl-1H-imidazol-2-yl)benzamide] results in decreased expression of TYSND1 mRNA (PMID 27188386)
- [NOG protein co-treated with mercuric bromide co-treated with the compound co-treated with 4-(5-benzo(1,3)dioxol-5-yl-4-pyridin-2-yl-1H-imidazol-2-yl)benzamide] results in decreased expression of UBE2QL1 mRNA (PMID 27188386)
- [NOG protein co-treated with mercuric bromide co-treated with the compound co-treated with 4-(5-benzo(1,3)dioxol-5-yl-4-pyridin-2-yl-1H-imidazol-2-yl)benzamide] results in decreased expression of UBE3D mRNA (PMID 27188386)
- [NOG protein co-treated with mercuric bromide co-treated with the compound co-treated with 4-(5-benzo(1,3)dioxol-5-yl-4-pyridin-2-yl-1H-imidazol-2-yl)benzamide] results in decreased expression of ULK2 mRNA (PMID 27188386)
- [NOG protein co-treated with mercuric bromide co-treated with the compound co-treated with 4-(5-benzo(1,3)dioxol-5-yl-4-pyridin-2-yl-1H-imidazol-2-yl)benzamide] results in decreased expression of UPK1A mRNA (PMID 27188386)
- [NOG protein co-treated with mercuric bromide co-treated with the compound co-treated with 4-(5-benzo(1,3)dioxol-5-yl-4-pyridin-2-yl-1H-imidazol-2-yl)benzamide] results in decreased expression of VASH1 mRNA (PMID 27188386)
- [NOG protein co-treated with mercuric bromide co-treated with the compound co-treated with 4-(5-benzo(1,3)dioxol-5-yl-4-pyridin-2-yl-1H-imidazol-2-yl)benzamide] results in decreased expression of VCAM1 mRNA (PMID 27188386)
- [NOG protein co-treated with mercuric bromide co-treated with the compound co-treated with 4-(5-benzo(1,3)dioxol-5-yl-4-pyridin-2-yl-1H-imidazol-2-yl)benzamide] results in decreased expression of VWF mRNA (PMID 27188386)
- [NOG protein co-treated with mercuric bromide co-treated with the compound co-treated with 4-(5-benzo(1,3)dioxol-5-yl-4-pyridin-2-yl-1H-imidazol-2-yl)benzamide] results in decreased expression of WASF3 mRNA (PMID 27188386)
- [NOG protein co-treated with mercuric bromide co-treated with the compound co-treated with 4-(5-benzo(1,3)dioxol-5-yl-4-pyridin-2-yl-1H-imidazol-2-yl)benzamide] results in decreased expression of WNT5B mRNA (PMID 27188386)
- [NOG protein co-treated with mercuric bromide co-treated with the compound co-treated with 4-(5-benzo(1,3)dioxol-5-yl-4-pyridin-2-yl-1H-imidazol-2-yl)benzamide] results in decreased expression of XPNPEP3 mRNA (PMID 27188386)
- [NOG protein co-treated with mercuric bromide co-treated with the compound co-treated with 4-(5-benzo(1,3)dioxol-5-yl-4-pyridin-2-yl-1H-imidazol-2-yl)benzamide] results in decreased expression of ZBTB10 mRNA (PMID 27188386)
- [NOG protein co-treated with mercuric bromide co-treated with the compound co-treated with 4-(5-benzo(1,3)dioxol-5-yl-4-pyridin-2-yl-1H-imidazol-2-yl)benzamide] results in decreased expression of ZBTB16 mRNA (PMID 27188386)
- [NOG protein co-treated with mercuric bromide co-treated with the compound co-treated with 4-(5-benzo(1,3)dioxol-5-yl-4-pyridin-2-yl-1H-imidazol-2-yl)benzamide] results in decreased expression of ZBTB24 mRNA (PMID 27188386)
- [NOG protein co-treated with mercuric bromide co-treated with the compound co-treated with 4-(5-benzo(1,3)dioxol-5-yl-4-pyridin-2-yl-1H-imidazol-2-yl)benzamide] results in decreased expression of ZEB2 mRNA (PMID 27188386)
- [NOG protein co-treated with mercuric bromide co-treated with the compound co-treated with 4-(5-benzo(1,3)dioxol-5-yl-4-pyridin-2-yl-1H-imidazol-2-yl)benzamide] results in decreased expression of ZIC5 mRNA (PMID 27188386)
- [NOG protein co-treated with mercuric bromide co-treated with the compound co-treated with 4-(5-benzo(1,3)dioxol-5-yl-4-pyridin-2-yl-1H-imidazol-2-yl)benzamide] results in decreased expression of ZNF207 mRNA (PMID 27188386)
- [NOG protein co-treated with mercuric bromide co-treated with the compound co-treated with 4-(5-benzo(1,3)dioxol-5-yl-4-pyridin-2-yl-1H-imidazol-2-yl)benzamide] results in decreased expression of ZNF287 mRNA (PMID 27188386)
- [NOG protein co-treated with mercuric bromide co-treated with the compound co-treated with 4-(5-benzo(1,3)dioxol-5-yl-4-pyridin-2-yl-1H-imidazol-2-yl)benzamide] results in decreased expression of ZNF385B mRNA (PMID 27188386)
- [NOG protein co-treated with mercuric bromide co-treated with the compound co-treated with 4-(5-benzo(1,3)dioxol-5-yl-4-pyridin-2-yl-1H-imidazol-2-yl)benzamide] results in decreased expression of ZNF385D mRNA (PMID 27188386)
- [NOG protein co-treated with mercuric bromide co-treated with the compound co-treated with 4-(5-benzo(1,3)dioxol-5-yl-4-pyridin-2-yl-1H-imidazol-2-yl)benzamide] results in decreased expression of ZNF436-AS1 mRNA (PMID 27188386)
- [NOG protein co-treated with mercuric bromide co-treated with the compound co-treated with 4-(5-benzo(1,3)dioxol-5-yl-4-pyridin-2-yl-1H-imidazol-2-yl)benzamide] results in decreased expression of ZNF493 mRNA (PMID 27188386)
- [NOG protein co-treated with mercuric bromide co-treated with the compound co-treated with 4-(5-benzo(1,3)dioxol-5-yl-4-pyridin-2-yl-1H-imidazol-2-yl)benzamide] results in decreased expression of ZNF503-AS2 mRNA (PMID 27188386)
- [NOG protein co-treated with mercuric bromide co-treated with the compound co-treated with 4-(5-benzo(1,3)dioxol-5-yl-4-pyridin-2-yl-1H-imidazol-2-yl)benzamide] results in decreased expression of ZNF521 mRNA (PMID 27188386)
- [NOG protein co-treated with mercuric bromide co-treated with the compound co-treated with 4-(5-benzo(1,3)dioxol-5-yl-4-pyridin-2-yl-1H-imidazol-2-yl)benzamide] results in decreased expression of ZNF529 mRNA (PMID 27188386)
- [NOG protein co-treated with mercuric bromide co-treated with the compound co-treated with 4-(5-benzo(1,3)dioxol-5-yl-4-pyridin-2-yl-1H-imidazol-2-yl)benzamide] results in decreased expression of ZNF674-AS1 mRNA (PMID 27188386)
- [NOG protein co-treated with mercuric bromide co-treated with the compound co-treated with 4-(5-benzo(1,3)dioxol-5-yl-4-pyridin-2-yl-1H-imidazol-2-yl)benzamide] results in decreased expression of ZNF717 mRNA (PMID 27188386)
- [NOG protein co-treated with mercuric bromide co-treated with the compound co-treated with 4-(5-benzo(1,3)dioxol-5-yl-4-pyridin-2-yl-1H-imidazol-2-yl)benzamide] results in increased expression of NOL3 mRNA (PMID 27188386)
- [NOG protein co-treated with mercuric bromide co-treated with the compound co-treated with 4-(5-benzo(1,3)dioxol-5-yl-4-pyridin-2-yl-1H-imidazol-2-yl)benzamide] results in increased expression of NPNT mRNA (PMID 27188386)
- [NOG protein co-treated with mercuric bromide co-treated with the compound co-treated with 4-(5-benzo(1,3)dioxol-5-yl-4-pyridin-2-yl-1H-imidazol-2-yl)benzamide] results in increased expression of NPPB mRNA (PMID 27188386)
- [NOG protein co-treated with mercuric bromide co-treated with the compound co-treated with 4-(5-benzo(1,3)dioxol-5-yl-4-pyridin-2-yl-1H-imidazol-2-yl)benzamide] results in increased expression of NPY mRNA (PMID 27188386)
- [NOG protein co-treated with mercuric bromide co-treated with the compound co-treated with 4-(5-benzo(1,3)dioxol-5-yl-4-pyridin-2-yl-1H-imidazol-2-yl)benzamide] results in increased expression of NQO1 mRNA (PMID 27188386)
- [NOG protein co-treated with mercuric bromide co-treated with the compound co-treated with 4-(5-benzo(1,3)dioxol-5-yl-4-pyridin-2-yl-1H-imidazol-2-yl)benzamide] results in increased expression of NR3C1 mRNA (PMID 27188386)
- [NOG protein co-treated with mercuric bromide co-treated with the compound co-treated with 4-(5-benzo(1,3)dioxol-5-yl-4-pyridin-2-yl-1H-imidazol-2-yl)benzamide] results in increased expression of NRK mRNA (PMID 27188386)
- [NOG protein co-treated with mercuric bromide co-treated with the compound co-treated with 4-(5-benzo(1,3)dioxol-5-yl-4-pyridin-2-yl-1H-imidazol-2-yl)benzamide] results in increased expression of NRP1 mRNA (PMID 27188386)
- [NOG protein co-treated with mercuric bromide co-treated with the compound co-treated with 4-(5-benzo(1,3)dioxol-5-yl-4-pyridin-2-yl-1H-imidazol-2-yl)benzamide] results in increased expression of NT5E mRNA (PMID 27188386)
- [NOG protein co-treated with mercuric bromide co-treated with the compound co-treated with 4-(5-benzo(1,3)dioxol-5-yl-4-pyridin-2-yl-1H-imidazol-2-yl)benzamide] results in increased expression of NTS mRNA (PMID 27188386)
- [NOG protein co-treated with mercuric bromide co-treated with the compound co-treated with 4-(5-benzo(1,3)dioxol-5-yl-4-pyridin-2-yl-1H-imidazol-2-yl)benzamide] results in increased expression of NXPE3 mRNA (PMID 27188386)
- [NOG protein co-treated with mercuric bromide co-treated with the compound co-treated with 4-(5-benzo(1,3)dioxol-5-yl-4-pyridin-2-yl-1H-imidazol-2-yl)benzamide] results in increased expression of OLFML1 mRNA (PMID 27188386)
- [NOG protein co-treated with mercuric bromide co-treated with the compound co-treated with 4-(5-benzo(1,3)dioxol-5-yl-4-pyridin-2-yl-1H-imidazol-2-yl)benzamide] results in increased expression of ONECUT2 mRNA (PMID 27188386)
- [NOG protein co-treated with mercuric bromide co-treated with the compound co-treated with 4-(5-benzo(1,3)dioxol-5-yl-4-pyridin-2-yl-1H-imidazol-2-yl)benzamide] results in increased expression of OSBPL3 mRNA (PMID 27188386)
- [NOG protein co-treated with mercuric bromide co-treated with the compound co-treated with 4-(5-benzo(1,3)dioxol-5-yl-4-pyridin-2-yl-1H-imidazol-2-yl)benzamide] results in increased expression of OVOL1 mRNA (PMID 27188386)
- [NOG protein co-treated with mercuric bromide co-treated with the compound co-treated with 4-(5-benzo(1,3)dioxol-5-yl-4-pyridin-2-yl-1H-imidazol-2-yl)benzamide] results in increased expression of OVOL2 mRNA (PMID 27188386)
- [NOG protein co-treated with mercuric bromide co-treated with the compound co-treated with 4-(5-benzo(1,3)dioxol-5-yl-4-pyridin-2-yl-1H-imidazol-2-yl)benzamide] results in increased expression of PAK6 mRNA (PMID 27188386)
- [NOG protein co-treated with mercuric bromide co-treated with the compound co-treated with 4-(5-benzo(1,3)dioxol-5-yl-4-pyridin-2-yl-1H-imidazol-2-yl)benzamide] results in increased expression of PALLD mRNA (PMID 27188386)
- [NOG protein co-treated with mercuric bromide co-treated with the compound co-treated with 4-(5-benzo(1,3)dioxol-5-yl-4-pyridin-2-yl-1H-imidazol-2-yl)benzamide] results in increased expression of PAPPA mRNA (PMID 27188386)
- [NOG protein co-treated with mercuric bromide co-treated with the compound co-treated with 4-(5-benzo(1,3)dioxol-5-yl-4-pyridin-2-yl-1H-imidazol-2-yl)benzamide] results in increased expression of PATJ mRNA (PMID 27188386)
- [NOG protein co-treated with mercuric bromide co-treated with the compound co-treated with 4-(5-benzo(1,3)dioxol-5-yl-4-pyridin-2-yl-1H-imidazol-2-yl)benzamide] results in increased expression of PAWR mRNA (PMID 27188386)
- [NOG protein co-treated with mercuric bromide co-treated with the compound co-treated with 4-(5-benzo(1,3)dioxol-5-yl-4-pyridin-2-yl-1H-imidazol-2-yl)benzamide] results in increased expression of PAX7 mRNA (PMID 27188386)
- [NOG protein co-treated with mercuric bromide co-treated with the compound co-treated with 4-(5-benzo(1,3)dioxol-5-yl-4-pyridin-2-yl-1H-imidazol-2-yl)benzamide] results in increased expression of PCDH10 mRNA (PMID 27188386)
- [NOG protein co-treated with mercuric bromide co-treated with the compound co-treated with 4-(5-benzo(1,3)dioxol-5-yl-4-pyridin-2-yl-1H-imidazol-2-yl)benzamide] results in increased expression of PCDH17 mRNA (PMID 27188386)
- [NOG protein co-treated with mercuric bromide co-treated with the compound co-treated with 4-(5-benzo(1,3)dioxol-5-yl-4-pyridin-2-yl-1H-imidazol-2-yl)benzamide] results in increased expression of PCDH20 mRNA (PMID 27188386)
- [NOG protein co-treated with mercuric bromide co-treated with the compound co-treated with 4-(5-benzo(1,3)dioxol-5-yl-4-pyridin-2-yl-1H-imidazol-2-yl)benzamide] results in increased expression of PDE3A mRNA (PMID 27188386)
- [NOG protein co-treated with mercuric bromide co-treated with the compound co-treated with 4-(5-benzo(1,3)dioxol-5-yl-4-pyridin-2-yl-1H-imidazol-2-yl)benzamide] results in increased expression of PDE4D mRNA (PMID 27188386)
- [NOG protein co-treated with mercuric bromide co-treated with the compound co-treated with 4-(5-benzo(1,3)dioxol-5-yl-4-pyridin-2-yl-1H-imidazol-2-yl)benzamide] results in increased expression of PDGFB mRNA (PMID 27188386)
- [NOG protein co-treated with mercuric bromide co-treated with the compound co-treated with 4-(5-benzo(1,3)dioxol-5-yl-4-pyridin-2-yl-1H-imidazol-2-yl)benzamide] results in increased expression of PDGFC mRNA (PMID 27188386)
- [NOG protein co-treated with mercuric bromide co-treated with the compound co-treated with 4-(5-benzo(1,3)dioxol-5-yl-4-pyridin-2-yl-1H-imidazol-2-yl)benzamide] results in increased expression of PDLIM1 mRNA (PMID 27188386)
- [NOG protein co-treated with mercuric bromide co-treated with the compound co-treated with 4-(5-benzo(1,3)dioxol-5-yl-4-pyridin-2-yl-1H-imidazol-2-yl)benzamide] results in increased expression of PDPN mRNA (PMID 27188386)
- [NOG protein co-treated with mercuric bromide co-treated with the compound co-treated with 4-(5-benzo(1,3)dioxol-5-yl-4-pyridin-2-yl-1H-imidazol-2-yl)benzamide] results in increased expression of PELO mRNA (PMID 27188386)
- [NOG protein co-treated with mercuric bromide co-treated with the compound co-treated with 4-(5-benzo(1,3)dioxol-5-yl-4-pyridin-2-yl-1H-imidazol-2-yl)benzamide] results in increased expression of PERP mRNA (PMID 27188386)
- [NOG protein co-treated with mercuric bromide co-treated with the compound co-treated with 4-(5-benzo(1,3)dioxol-5-yl-4-pyridin-2-yl-1H-imidazol-2-yl)benzamide] results in increased expression of PFKP mRNA (PMID 27188386)
- [NOG protein co-treated with mercuric bromide co-treated with the compound co-treated with 4-(5-benzo(1,3)dioxol-5-yl-4-pyridin-2-yl-1H-imidazol-2-yl)benzamide] results in increased expression of PHLDA1 mRNA (PMID 27188386)
- [NOG protein co-treated with mercuric bromide co-treated with the compound co-treated with 4-(5-benzo(1,3)dioxol-5-yl-4-pyridin-2-yl-1H-imidazol-2-yl)benzamide] results in increased expression of PHLDA2 mRNA (PMID 27188386)
- [NOG protein co-treated with mercuric bromide co-treated with the compound co-treated with 4-(5-benzo(1,3)dioxol-5-yl-4-pyridin-2-yl-1H-imidazol-2-yl)benzamide] results in increased expression of PI15 mRNA (PMID 27188386)
- [NOG protein co-treated with mercuric bromide co-treated with the compound co-treated with 4-(5-benzo(1,3)dioxol-5-yl-4-pyridin-2-yl-1H-imidazol-2-yl)benzamide] results in increased expression of PIR mRNA (PMID 27188386)
- [NOG protein co-treated with mercuric bromide co-treated with the compound co-treated with 4-(5-benzo(1,3)dioxol-5-yl-4-pyridin-2-yl-1H-imidazol-2-yl)benzamide] results in increased expression of PITX2 mRNA (PMID 27188386)
- [NOG protein co-treated with mercuric bromide co-treated with the compound co-treated with 4-(5-benzo(1,3)dioxol-5-yl-4-pyridin-2-yl-1H-imidazol-2-yl)benzamide] results in increased expression of PKD1L2 mRNA (PMID 27188386)
- [NOG protein co-treated with mercuric bromide co-treated with the compound co-treated with 4-(5-benzo(1,3)dioxol-5-yl-4-pyridin-2-yl-1H-imidazol-2-yl)benzamide] results in increased expression of PKP2 mRNA (PMID 27188386)
- [NOG protein co-treated with mercuric bromide co-treated with the compound co-treated with 4-(5-benzo(1,3)dioxol-5-yl-4-pyridin-2-yl-1H-imidazol-2-yl)benzamide] results in increased expression of PLA2G4A mRNA (PMID 27188386)
- [NOG protein co-treated with mercuric bromide co-treated with the compound co-treated with 4-(5-benzo(1,3)dioxol-5-yl-4-pyridin-2-yl-1H-imidazol-2-yl)benzamide] results in increased expression of PLCE1 mRNA (PMID 27188386)
- [NOG protein co-treated with mercuric bromide co-treated with the compound co-treated with 4-(5-benzo(1,3)dioxol-5-yl-4-pyridin-2-yl-1H-imidazol-2-yl)benzamide] results in increased expression of PLEKHA2 mRNA (PMID 27188386)
- [NOG protein co-treated with mercuric bromide co-treated with the compound co-treated with 4-(5-benzo(1,3)dioxol-5-yl-4-pyridin-2-yl-1H-imidazol-2-yl)benzamide] results in increased expression of PLK2 mRNA (PMID 27188386)
- [NOG protein co-treated with mercuric bromide co-treated with the compound co-treated with 4-(5-benzo(1,3)dioxol-5-yl-4-pyridin-2-yl-1H-imidazol-2-yl)benzamide] results in increased expression of PLOD2 mRNA (PMID 27188386)
- [NOG protein co-treated with mercuric bromide co-treated with the compound co-treated with 4-(5-benzo(1,3)dioxol-5-yl-4-pyridin-2-yl-1H-imidazol-2-yl)benzamide] results in increased expression of PLSCR1 mRNA (PMID 27188386)
- [NOG protein co-treated with mercuric bromide co-treated with the compound co-treated with 4-(5-benzo(1,3)dioxol-5-yl-4-pyridin-2-yl-1H-imidazol-2-yl)benzamide] results in increased expression of PMAIP1 mRNA (PMID 27188386)
- [NOG protein co-treated with mercuric bromide co-treated with the compound co-treated with 4-(5-benzo(1,3)dioxol-5-yl-4-pyridin-2-yl-1H-imidazol-2-yl)benzamide] results in increased expression of POLH mRNA (PMID 27188386)
- [NOG protein co-treated with mercuric bromide co-treated with the compound co-treated with 4-(5-benzo(1,3)dioxol-5-yl-4-pyridin-2-yl-1H-imidazol-2-yl)benzamide] results in increased expression of POSTN mRNA (PMID 27188386)
- [NOG protein co-treated with mercuric bromide co-treated with the compound co-treated with 4-(5-benzo(1,3)dioxol-5-yl-4-pyridin-2-yl-1H-imidazol-2-yl)benzamide] results in increased expression of PPIC mRNA (PMID 27188386)
- [NOG protein co-treated with mercuric bromide co-treated with the compound co-treated with 4-(5-benzo(1,3)dioxol-5-yl-4-pyridin-2-yl-1H-imidazol-2-yl)benzamide] results in increased expression of PPL mRNA (PMID 27188386)
- [NOG protein co-treated with mercuric bromide co-treated with the compound co-treated with 4-(5-benzo(1,3)dioxol-5-yl-4-pyridin-2-yl-1H-imidazol-2-yl)benzamide] results in increased expression of PPM1D mRNA (PMID 27188386)
- [NOG protein co-treated with mercuric bromide co-treated with the compound co-treated with 4-(5-benzo(1,3)dioxol-5-yl-4-pyridin-2-yl-1H-imidazol-2-yl)benzamide] results in increased expression of PPM1H mRNA (PMID 27188386)
- [NOG protein co-treated with mercuric bromide co-treated with the compound co-treated with 4-(5-benzo(1,3)dioxol-5-yl-4-pyridin-2-yl-1H-imidazol-2-yl)benzamide] results in increased expression of PRDM1 mRNA (PMID 27188386)
- [NOG protein co-treated with mercuric bromide co-treated with the compound co-treated with 4-(5-benzo(1,3)dioxol-5-yl-4-pyridin-2-yl-1H-imidazol-2-yl)benzamide] results in increased expression of PRDM5 mRNA (PMID 27188386)
- [NOG protein co-treated with mercuric bromide co-treated with the compound co-treated with 4-(5-benzo(1,3)dioxol-5-yl-4-pyridin-2-yl-1H-imidazol-2-yl)benzamide] results in increased expression of PRDX1 mRNA (PMID 27188386)
- [NOG protein co-treated with mercuric bromide co-treated with the compound co-treated with 4-(5-benzo(1,3)dioxol-5-yl-4-pyridin-2-yl-1H-imidazol-2-yl)benzamide] results in increased expression of PRKACA mRNA (PMID 27188386)
- [NOG protein co-treated with mercuric bromide co-treated with the compound co-treated with 4-(5-benzo(1,3)dioxol-5-yl-4-pyridin-2-yl-1H-imidazol-2-yl)benzamide] results in increased expression of PRKCH mRNA (PMID 27188386)
- [NOG protein co-treated with mercuric bromide co-treated with the compound co-treated with 4-(5-benzo(1,3)dioxol-5-yl-4-pyridin-2-yl-1H-imidazol-2-yl)benzamide] results in increased expression of PRKX mRNA (PMID 27188386)
- [NOG protein co-treated with mercuric bromide co-treated with the compound co-treated with 4-(5-benzo(1,3)dioxol-5-yl-4-pyridin-2-yl-1H-imidazol-2-yl)benzamide] results in increased expression of PRNP mRNA (PMID 27188386)
- [NOG protein co-treated with mercuric bromide co-treated with the compound co-treated with 4-(5-benzo(1,3)dioxol-5-yl-4-pyridin-2-yl-1H-imidazol-2-yl)benzamide] results in increased expression of PROSER2 mRNA (PMID 27188386)
- [NOG protein co-treated with mercuric bromide co-treated with the compound co-treated with 4-(5-benzo(1,3)dioxol-5-yl-4-pyridin-2-yl-1H-imidazol-2-yl)benzamide] results in increased expression of PRRG1 mRNA (PMID 27188386)
- [NOG protein co-treated with mercuric bromide co-treated with the compound co-treated with 4-(5-benzo(1,3)dioxol-5-yl-4-pyridin-2-yl-1H-imidazol-2-yl)benzamide] results in increased expression of PRSS12 mRNA (PMID 27188386)
- [NOG protein co-treated with mercuric bromide co-treated with the compound co-treated with 4-(5-benzo(1,3)dioxol-5-yl-4-pyridin-2-yl-1H-imidazol-2-yl)benzamide] results in increased expression of PRSS2 mRNA (PMID 27188386)
- [NOG protein co-treated with mercuric bromide co-treated with the compound co-treated with 4-(5-benzo(1,3)dioxol-5-yl-4-pyridin-2-yl-1H-imidazol-2-yl)benzamide] results in increased expression of PRSS8 mRNA (PMID 27188386)
- [NOG protein co-treated with mercuric bromide co-treated with the compound co-treated with 4-(5-benzo(1,3)dioxol-5-yl-4-pyridin-2-yl-1H-imidazol-2-yl)benzamide] results in increased expression of PTGER4 mRNA (PMID 27188386)
- [NOG protein co-treated with mercuric bromide co-treated with the compound co-treated with 4-(5-benzo(1,3)dioxol-5-yl-4-pyridin-2-yl-1H-imidazol-2-yl)benzamide] results in increased expression of PVT1 mRNA (PMID 27188386)
- [NOG protein co-treated with mercuric bromide co-treated with the compound co-treated with 4-(5-benzo(1,3)dioxol-5-yl-4-pyridin-2-yl-1H-imidazol-2-yl)benzamide] results in increased expression of PWWP2B mRNA (PMID 27188386)
- [NOG protein co-treated with mercuric bromide co-treated with the compound co-treated with 4-(5-benzo(1,3)dioxol-5-yl-4-pyridin-2-yl-1H-imidazol-2-yl)benzamide] results in increased expression of PXDC1 mRNA (PMID 27188386)
- [NOG protein co-treated with mercuric bromide co-treated with the compound co-treated with 4-(5-benzo(1,3)dioxol-5-yl-4-pyridin-2-yl-1H-imidazol-2-yl)benzamide] results in increased expression of RAB17 mRNA (PMID 27188386)
- [NOG protein co-treated with mercuric bromide co-treated with the compound co-treated with 4-(5-benzo(1,3)dioxol-5-yl-4-pyridin-2-yl-1H-imidazol-2-yl)benzamide] results in increased expression of RAB20 mRNA (PMID 27188386)
- [NOG protein co-treated with mercuric bromide co-treated with the compound co-treated with 4-(5-benzo(1,3)dioxol-5-yl-4-pyridin-2-yl-1H-imidazol-2-yl)benzamide] results in increased expression of RARB mRNA (PMID 27188386)
- [NOG protein co-treated with mercuric bromide co-treated with the compound co-treated with 4-(5-benzo(1,3)dioxol-5-yl-4-pyridin-2-yl-1H-imidazol-2-yl)benzamide] results in increased expression of RASEF mRNA (PMID 27188386)
- [NOG protein co-treated with mercuric bromide co-treated with the compound co-treated with 4-(5-benzo(1,3)dioxol-5-yl-4-pyridin-2-yl-1H-imidazol-2-yl)benzamide] results in increased expression of RASGRF2 mRNA (PMID 27188386)
- [NOG protein co-treated with mercuric bromide co-treated with the compound co-treated with 4-(5-benzo(1,3)dioxol-5-yl-4-pyridin-2-yl-1H-imidazol-2-yl)benzamide] results in increased expression of RASSF6 mRNA (PMID 27188386)
- [NOG protein co-treated with mercuric bromide co-treated with the compound co-treated with 4-(5-benzo(1,3)dioxol-5-yl-4-pyridin-2-yl-1H-imidazol-2-yl)benzamide] results in increased expression of RBM20 mRNA (PMID 27188386)
- [NOG protein co-treated with mercuric bromide co-treated with the compound co-treated with 4-(5-benzo(1,3)dioxol-5-yl-4-pyridin-2-yl-1H-imidazol-2-yl)benzamide] results in increased expression of RBM47 mRNA (PMID 27188386)
- [NOG protein co-treated with mercuric bromide co-treated with the compound co-treated with 4-(5-benzo(1,3)dioxol-5-yl-4-pyridin-2-yl-1H-imidazol-2-yl)benzamide] results in increased expression of RBMS3 mRNA (PMID 27188386)
- [NOG protein co-treated with mercuric bromide co-treated with the compound co-treated with 4-(5-benzo(1,3)dioxol-5-yl-4-pyridin-2-yl-1H-imidazol-2-yl)benzamide] results in increased expression of RELN mRNA (PMID 27188386)
- [NOG protein co-treated with mercuric bromide co-treated with the compound co-treated with 4-(5-benzo(1,3)dioxol-5-yl-4-pyridin-2-yl-1H-imidazol-2-yl)benzamide] results in increased expression of RETREG1 mRNA (PMID 27188386)
- [NOG protein co-treated with mercuric bromide co-treated with the compound co-treated with 4-(5-benzo(1,3)dioxol-5-yl-4-pyridin-2-yl-1H-imidazol-2-yl)benzamide] results in increased expression of REV3L mRNA (PMID 27188386)
- [NOG protein co-treated with mercuric bromide co-treated with the compound co-treated with 4-(5-benzo(1,3)dioxol-5-yl-4-pyridin-2-yl-1H-imidazol-2-yl)benzamide] results in increased expression of RGS5 mRNA (PMID 27188386)
- [NOG protein co-treated with mercuric bromide co-treated with the compound co-treated with 4-(5-benzo(1,3)dioxol-5-yl-4-pyridin-2-yl-1H-imidazol-2-yl)benzamide] results in increased expression of RGS7 mRNA (PMID 27188386)
- [NOG protein co-treated with mercuric bromide co-treated with the compound co-treated with 4-(5-benzo(1,3)dioxol-5-yl-4-pyridin-2-yl-1H-imidazol-2-yl)benzamide] results in increased expression of RHOB mRNA (PMID 27188386)
- [NOG protein co-treated with mercuric bromide co-treated with the compound co-treated with 4-(5-benzo(1,3)dioxol-5-yl-4-pyridin-2-yl-1H-imidazol-2-yl)benzamide] results in increased expression of RHOBTB3 mRNA (PMID 27188386)
- [NOG protein co-treated with mercuric bromide co-treated with the compound co-treated with 4-(5-benzo(1,3)dioxol-5-yl-4-pyridin-2-yl-1H-imidazol-2-yl)benzamide] results in increased expression of RIPK4 mRNA (PMID 27188386)
- [NOG protein co-treated with mercuric bromide co-treated with the compound co-treated with 4-(5-benzo(1,3)dioxol-5-yl-4-pyridin-2-yl-1H-imidazol-2-yl)benzamide] results in increased expression of RIPOR2 mRNA (PMID 27188386)
- [NOG protein co-treated with mercuric bromide co-treated with the compound co-treated with 4-(5-benzo(1,3)dioxol-5-yl-4-pyridin-2-yl-1H-imidazol-2-yl)benzamide] results in increased expression of RND3 mRNA (PMID 27188386)
- [NOG protein co-treated with mercuric bromide co-treated with the compound co-treated with 4-(5-benzo(1,3)dioxol-5-yl-4-pyridin-2-yl-1H-imidazol-2-yl)benzamide] results in increased expression of RNF144B mRNA (PMID 27188386)
- [NOG protein co-treated with mercuric bromide co-treated with the compound co-treated with 4-(5-benzo(1,3)dioxol-5-yl-4-pyridin-2-yl-1H-imidazol-2-yl)benzamide] results in increased expression of RNF217 mRNA (PMID 27188386)
- [NOG protein co-treated with mercuric bromide co-treated with the compound co-treated with 4-(5-benzo(1,3)dioxol-5-yl-4-pyridin-2-yl-1H-imidazol-2-yl)benzamide] results in increased expression of RNFT1 mRNA (PMID 27188386)
- [NOG protein co-treated with mercuric bromide co-treated with the compound co-treated with 4-(5-benzo(1,3)dioxol-5-yl-4-pyridin-2-yl-1H-imidazol-2-yl)benzamide] results in increased expression of RPRM mRNA (PMID 27188386)
- [NOG protein co-treated with mercuric bromide co-treated with the compound co-treated with 4-(5-benzo(1,3)dioxol-5-yl-4-pyridin-2-yl-1H-imidazol-2-yl)benzamide] results in increased expression of RPS27L mRNA (PMID 27188386)
- [NOG protein co-treated with mercuric bromide co-treated with the compound co-treated with 4-(5-benzo(1,3)dioxol-5-yl-4-pyridin-2-yl-1H-imidazol-2-yl)benzamide] results in increased expression of RUNX2 mRNA (PMID 27188386)
- [NOG protein co-treated with mercuric bromide co-treated with the compound co-treated with 4-(5-benzo(1,3)dioxol-5-yl-4-pyridin-2-yl-1H-imidazol-2-yl)benzamide] results in increased expression of S100A10 mRNA (PMID 27188386)
- [NOG protein co-treated with mercuric bromide co-treated with the compound co-treated with 4-(5-benzo(1,3)dioxol-5-yl-4-pyridin-2-yl-1H-imidazol-2-yl)benzamide] results in increased expression of S100A11 mRNA (PMID 27188386)
- [NOG protein co-treated with mercuric bromide co-treated with the compound co-treated with 4-(5-benzo(1,3)dioxol-5-yl-4-pyridin-2-yl-1H-imidazol-2-yl)benzamide] results in increased expression of S100A14 mRNA (PMID 27188386)
- [NOG protein co-treated with mercuric bromide co-treated with the compound co-treated with 4-(5-benzo(1,3)dioxol-5-yl-4-pyridin-2-yl-1H-imidazol-2-yl)benzamide] results in increased expression of SAMD4A mRNA (PMID 27188386)

Compound: dorsomorphin (MeSH C516138)
